5-phosphomevalonate (cpd00812) in ModelSEED biochemistry

formula C6H10O7P, charge -3, mass 226.0; SMILES CC(O)(CCOP(=O)([O-])[O-])CC(=O)[O-]; InChIKey OKZYCXHTTZZYSK-ZCFIWIBFSA-K

Synonyms: (3R)-3-hydroxy-3-methyl-5-(phosphonatooxy)pentanoate; (R)-5-phosphomevalonate; (R)-5-phosphomevalonic acid; (R)-mevalonate 5-phosphate; (R)-mevalonic acid 5-phosphate; (R)-5-Phosphomevalonate; (R)-5-Phosphomevalonic acid; (R)-5-Phosphomevaloonic acid

KEGG C01107; MetaCyc CPD-499; ChEBI 58146; BiGG 5pmev

Formed in:
- ATP + Mevalonic acid <=> ADP + H+ + 5-phosphomevalonate (rxn01607, EC 2.7.1.36)
- UTP + Mevalonic acid <=> UDP + H+ + 5-phosphomevalonate (rxn09614)
- GTP + Mevalonic acid <=> GDP + H+ + 5-phosphomevalonate (rxn09615)
- CTP + Mevalonic acid <=> H+ + CDP + 5-phosphomevalonate (rxn09616)
- CO2 + Isopentenyl phosphate => 5-phosphomevalonate (rxn13772, EC 4.1.1.33)
- 9 ATP + 2 Mevalonic acid => 9 ADP + 11 H+ + 9 5-phosphomevalonate (rxn31430)
Consumed in:
- ATP + H+ + 5-phosphomevalonate <=> ADP + 5-diphosphomevalonate (rxn02322, EC 2.7.4.2)
- H+ + 5-phosphomevalonate => H2O + CO2 + Isopentenyl phosphate (rxn20838)
- ATP + 5-phosphomevalonate => ADP + Phosphate + CO2 + Isopentenyl phosphate (rxn40324, EC 4.1.1.99)
- 5-phosphomevalonate <=> H2O + trans-anhydromevalonate 5-phosphate (rxn57308)